Target: IGLC2
Organism: Homo sapiens
Identifier: P0DOY2
Protein name: Immunoglobulin lambda constant 2

Regulation collected from pathway and interaction resources:
AR (Androgen receptor) regulates transcription of IGLC2 [HTRIdb; PMID 20610535]
Binding partners, no direction known: IGHG1 [HINT, SPIKE; PMID 21998254, 22839360, 24463572, 29902444, 9530559, 16189514]

Intercellular roles and location: cell surface, ecm, extracellular, plasma membrane, secreted